Caption: Proposed flux in the mevalonate pathway of PDRS mutant PS12. Dark bold arrows indicate direction towards increased undecaprenol biosynthesis and altered PG synthesis in PS12. Thin dotted lines indicate reduced staphyloxanthin production in PS12. The targets of bacitracin and farnesol are indicated by a restrictive sign.
Paper: Genetic changes that correlate with the pine-oil disinfectant-reduced susceptibility mechanism of Staphylococcus aureus. R. Lamichhane-Khadka, et al. J Appl Microbiol. ;105(6):1973-1981. PMC2697845, F1
Pathway figure: Proposed flux in the mevalonate pathway of PDRS mutant PS12
